MNXR161288: Phospholipid: diacylglycerol acyltransferase (16:1(9Z)/20:5(5Z,8Z,11Z,14Z,17Z)/18:3(6Z,9Z,12Z))

Reaction: 1,2-Diacyl-sn-glycerol(16:1(9Z)/20:5(5Z,8Z,11Z,14Z,17Z)) + Phosphatidylethanolamine(18:1(9Z)/18:3(6Z,9Z,12Z)) = Triacylglycerol (16:1(9Z)/20:5(5Z,8Z,11Z,14Z,17Z)/18:3(6Z,9Z,12Z)) + 1-Oleoylglycerophosphoethanolamine (Delta 9)
Not balanced or not checked.
Compounds:
- 1,2-Diacyl-sn-glycerol(16:1(9Z)/20:5(5Z,8Z,11Z,14Z,17Z)) (MNXM1091529; biggM:12dgr1619Z205n3)
- Phosphatidylethanolamine(18:1(9Z)/18:3(6Z,9Z,12Z)) (MNXM1093881; biggM:pe1819Z183n6)
- Triacylglycerol (16:1(9Z)/20:5(5Z,8Z,11Z,14Z,17Z)/18:3(6Z,9Z,12Z)) (MNXM1094208; biggM:tag1619Z205n3183n6)
- 1-Oleoylglycerophosphoethanolamine (Delta 9) (MNXM9584; biggM:peole_hs), C23H46NO7P, charge 0, SMILES CCCCCCCC/C=C/CCCCCCCC(=O)OCC(O)COP(=O)(O)OCCN

The same reaction in each source database:
- BiGG PLDAGAT_HDE_EPA_GLNA_PE_14_c (Phospholipid: diacylglycerol acyltransferase (16:1(9Z)/20:5(5Z,8Z,11Z,14Z,17Z)/18:3(6Z,9Z,12Z))): 1-Acyl-sn-glycero-3-phosphoethanolamine (n-C18:1) + Triacylglycerol (16:1(9Z)/20:5(5Z,8Z,11Z,14Z,17Z)/18:3(6Z,9Z,12Z)) = 1,2-Diacyl-sn-glycerol(16:1(9Z)/20:5(5Z,8Z,11Z,14Z,17Z)) + Phosphatidylethanolamine(18:1(9Z)/18:3(6Z,9Z,12Z))
